Reaction: GDP + (alpha-D-mannosyl)2-beta-D-mannosyl-diacetylchitobiosyldiphosphodolichol = GDP-alpha-D-mannose + Alpha D mannosyl beta D mannosyl diacylchitobiosyldiphosphodolichol
Not balanced or not checked.
Compounds:
- GDP (MNXM1103285; chebi:58189), C10H12N5O11P2, charge -3, SMILES NC1=NC2=C(N=CN2[C@@H]2O[C@H](COP(=O)([O-])OP(=O)([O-])[O-])[C@@H](O)[C@H]2O)C(=O)N1
- (alpha-D-mannosyl)2-beta-D-mannosyl-diacetylchitobiosyldiphosphodolichol (MNXM31419; chebi:28049)
- GDP-alpha-D-mannose (MNXM1104188; chebi:57527), C16H23N5O16P2, charge -2, SMILES NC1=NC2=C(N=CN2[C@@H]2O[C@H](COP(=O)([O-])OP(=O)([O-])O[C@H]3O[C@H](CO)[C@@H](O)[C@H](O)[C@@H]3O)[C@@H](O)[C@H]2O)C(=O)N1
- Alpha D mannosyl beta D mannosyl diacylchitobiosyldiphosphodolichol (MNXM4456; biggM:m1macchitppdol)

The same reaction in each source database:
- BiGG: GDP C10H12N5O11P2 + H+ + (alpha-D-mannosyl)2-beta-D-mannosyl-diacetylchitobiosyldiphosphodolichol = GDP-D-mannose + Alpha-D-mannosyl-beta-D-mannosyl-diacylchitobiosyldiphosphodolichol
- BiGG: GDP C10H12N5O11P2 + H+ + alpha D mannosyl 2 beta D mannosyl diacetylchitobiosyldiphosphodolichol C49H84N2O32P2 = GDP-D-mannose + Alpha D mannosyl beta D mannosyl diacylchitobiosyldiphosphodolichol C43H74N2O27P2
- ModelSEED: GDP-mannose + alpha-D-mannosyl-beta-D-mannosyl-diacylchitobiosyldiphosphodolichol = GDP + (alpha-D-mannosyl)2-beta-D-mannosyl-diacetylchitobiosyldiphosphodolichol

Names: Glycolipid 1,6-alpha-D-mannosyltransferase (CHO); Glycolipid 1 6 alpha D mannosyltransferase Golgi apparatus; Glycolipid 2-alpha-mannosyltransferase; Glycolipid 1,6-alpha-D-mannosyltransferase; KRE2; Glycolipid 1,6-alpha-D-mannosyltransferase, Golgi apparatus; G16MTg

Source identifiers: BiGG G16MT_cho, BiGG G16MTg, ModelSEED rxn09506, ModelSEED rxn39083
MetaNetX MNXR153668
